Transferred to 3.4.17.4
EC 3.4.17.9
Class: Hydrolases > Acting on peptide bonds (peptidases) > Metallocarboxypeptidases

Comment:
  Transferred entry: carboxypeptidase S. Now included with EC 3.4.17.4, Gly-Xaa carboxypeptidase

History:
  EC 3.4.17.9 created 1981, deleted 1992
